# protein-N(pi)-phosphohistidine:N-acetylmuramate 6-phosphotransferase
KEGG reaction R08559

Equation
N-Acetylmuramate + Protein N(pi)-phospho-L-histidine <=> N-Acetylmuramic acid 6-phosphate + Protein histidine

Compounds
* Protein histidine (C00615, C7H8N4O2R2)
* N-Acetylmuramate (C02713, C11H19NO8)
* Protein N(pi)-phospho-L-histidine (C04261, C7H9N4O5PR2)
* N-Acetylmuramic acid 6-phosphate (C16698, C11H20NO11P)

Substrate-product pairs
* N-Acetylmuramate / N-Acetylmuramic acid 6-phosphate (RC00017)
* Protein histidine / Protein N(pi)-phospho-L-histidine (RC03206)

Pathways
* Amino sugar and nucleotide sugar metabolism (map00520)

Enzymes
* protein-Npi-phosphohistidine---N-acetylmuramate phosphotransferase (EC 2.7.1.192)

Orthologs
* sugar PTS system EIIA component (crr, K02777): E. coli crr
* N-acetylmuramic acid PTS system EIICB component (murP, K11192): E. coli murP

Cross-references
* RHEA: 33402
